Relations of Homo sapiens GRHL2 in Comparative Toxicogenomics Database, through Pathway Commons
This database curates links between chemicals and genes. Its gene-to-gene pairs are inferred by rule, often only because both genes are linked to the same chemical, so the cited papers may not show a direct effect.

GRHL2 has its expression controlled by NOG [PMID 27188386]; TGFB1 [PMID 30165855].
GRHL2 is affected by 17beta-estradiol [PMID 30165855]; 17beta-hydroxy-5alpha-androstan-3-one [PMID 29581250]; Lactic Acid [PMID 30851411]; S-(1,2-dichlorovinyl)-L-cysteine [PMID 35811015]; benzo[a]pyrene [PMID 27901495]; bis(2-ethylhexyl) phthalate [PMID 31163220]; calcitriol [PMID 26485663]; carbamazepine [PMID 25979313]; dorsomorphin [PMID 27188386]; mercury dibromide [PMID 26272509, 27188386]; panobinostat [PMID 27188386]; phenylmercury acetate [PMID 26272509, 27188386]; silicon dioxide [PMID 23806026]; silver molecular entity [PMID 29703973]; sodium arsenite [PMID 29301061, 29319823]; trichostatin A [PMID 24935251, 26272509, 27188386]; valproic acid [PMID 23179753, 24383497, 24935251, 25979313, 26272509, 27188386].